Organism: Homo sapiens

Regulation collected from pathway and interaction resources:
1. HLA-E (HLA class I histocompatibility antigen, alpha chain E) activates [this gene product] [CellChatDB, CellPhoneDB, CellTalkDB, Fantom5, HINT, HPMR, HPRD, Ramilowski2015, STRING, Wang, connectomeDB2020, iTALK; PMID 24223577, 18332182, 18448674, 9486650]
2. HLA-G (HLA class I histocompatibility antigen, alpha chain G) activates [this gene product] [CellTalkDB, Fantom5, HINT, HPMR, Ramilowski2015, SIGNOR, Wang, connectomeDB2020, iTALK; PMID 9295021, 18332182, 18448674, 9560253]
3. B2M (Beta-2-microglobulin) acts on [this gene product] [CellTalkDB, Fantom5, InnateDB, Reactome, STRING, iTALK; PMID 32196115, 18083576, 18448674]
4. Signalling regulators without a cited paper, each activates [this gene product]: HLA-A, HLA-B, HLA-C, HLA-F [Wang]
5. GATA3 (Trans-acting T-cell-specific transcription factor GATA-3) induces transcription of [this gene product] [ExTRI, HTRI, HTRIdb, NTNU.Curated, DoRothEA confidence D; PMID 15699146]
6. Binding partners, no direction known: CLEC2D [HuRI, IntAct; PMID 32296183]; EMP3 [HuRI, IntAct; PMID 32296183]; KLRD1 [BioGRID, HINT, HPMR, HPRD, InnateDB, IntAct, Lit-BM-17, Wang; PMID 9034158, 16237464, 18083576, 18332182, 18448674, 9486650, 8943374, 9485206, 32575403, 10320637]; MAL [HuRI, IntAct; PMID 25416956, 32296183]; PMP22 [HuRI, IntAct; PMID 25416956, 32296183]

Intercellular roles and location: adhesion, cell adhesion, cell surface, extracellular, intracellular, plasma membrane, plasma membrane transmembrane, receptor, transmembrane, transmembrane predicted

Target: KLRC1
Identifier: P26715
Protein name: NKG2-A/NKG2-B type II integral membrane protein